MNXR182256: sucrose-UDP glucosyltransferase

Reaction: UDP + sucrose + H(+) = UDP-alpha-D-glucose + beta-D-fructopyranose
Mass and charge balanced.
Compounds:
- UDP (MNXM1102128; chebi:58223), C9H11N2O12P2, charge -3, SMILES O=C1C=CN([C@@H]2O[C@H](COP(=O)([O-])OP(=O)([O-])[O-])[C@@H](O)[C@H]2O)C(=O)N1
- sucrose (MNXM1104180; chebi:17992), C12H22O11, charge 0, SMILES OC[C@H]1O[C@@](CO)(O[C@H]2O[C@H](CO)[C@@H](O)[C@H](O)[C@H]2O)[C@@H](O)[C@@H]1O
- H(+) (MNXM1; mnx:PROTON), H, charge 1, SMILES [H+]
- UDP-alpha-D-glucose (MNXM1364019; chebi:58885), C15H22N2O17P2, charge -2, SMILES O=C1C=CN([C@@H]2O[C@H](COP(=O)([O-])OP(=O)([O-])O[C@H]3O[C@H](CO)[C@@H](O)[C@H](O)[C@H]3O)[C@@H](O)[C@H]2O)C(=O)N1
- beta-D-fructopyranose (MNXM43814; chebi:41005), C6H12O6, charge 0, SMILES OC[C@@]1(O)OC[C@@H](O)[C@@H](O)[C@@H]1O
EC numbers: 2.4.1.13 (sucrose synthase)

The same reaction in each source database:
- ModelSEED rxn37269 (sucrose-UDP glucosyltransferase; NDP-glucose:D-fructose 2-alpha-D-glucosyltransferase; RXN-6222.c.metaexp.CPD-10726_CPD-12575_UDP; UDPglucose-fructose glucosyltransferase; sucrose synthase; sucrose synthetase; sucrose-uridine diphosphate glucosyltransferase; uridine diphosphoglucose-fructose glucosyltransferase): UDP-glucose + beta-D-fructopyranose = UDP + Sucrose
